List of genes involved in Toll-like receptor pathway generated by KEGG of the differently expressed genes between Cryptocaryon irritans-infected and non-infected S
Transcriptomic analysis reveals the key immune-related signalling pathways of Sebastiscus marmoratus in response to infection with the parasitic ciliate Cryptocaryon irritans. Fei Yin, et al. Parasit Vectors. 2017;10:576. PMC5697091, F8

List of genes involved in Toll-like receptor pathway generated by KEGG of the differently expressed genes between Cryptocaryon irritans-infected and non-infected S. marmoratus, 72 h (group D) and 96 h (group E) post-challenge and uninfected fish were sampled as control (group A). c group D vs group A; d group E vs group A. Red indicates significantly increased expression; green indicates significantly decreased expression, and pink indicates unchanged expression. Blue denotes genes that were not identified in the expression profile analysis

Possible Homo sapiens genes, matched automatically to the figure's text: TLR2, RAC1, TNF, TOLLIP, TIRAP, TLR6, FADD, LBP, CD14, TAB2, IRAK4, TRAF6, TLR4, CD40, CD80, CTSK, CPO, IRF3, TRAF3, TLR3, MYD88, CD86, TLR9
